RASL12: innate immunity interactions
Curated in InnateDB. Organism: Homo sapiens.

- APP physically associates with RASL12 (physical association). protein array, PMID 21832049